Organisms with evidence: Centaurium erythraea
Source: MetaCyc

Reactions in order:
1. 3-hydroxybenzoate + coenzyme A + ATP => 3-hydroxybenzoyl-CoA + diphosphate + AMP (EC 6.2.1.37)
   enzyme: 3-hydroxybenzoate-Coenzyme A ligase, gene not recorded; cofactors: Mn2+, Mg2+; inhibited by Ca2+
   enzyme: 3-hydroxybenzoate-CoA ligase, gene not recorded
2. 3 H+ + 3-hydroxybenzoyl-CoA + 3 malonyl-CoA => 3 CO2 + 2,3',4,6-tetrahydroxybenzophenone + 4 coenzyme A (EC 2.3.1.151)
   enzyme: benzophenone synthase, gene not recorded
3. 2,3',4,6-tetrahydroxybenzophenone + NADPH + oxygen => 1,3,5-trihydroxyxanthone + NADP+ + 2 H2O
   enzyme: xanthone synthase, gene not recorded; inhibited by plumbagin, carbon monoxide
4. H+ + 1,3,5-trihydroxyxanthone + NADPH + oxygen => 1,3,5,8-tetrahydroxyxanthone + NADP+ + H2O
   no enzyme is linked to this step in the database
5. H+ + 1,3,5-trihydroxyxanthone + NADPH + oxygen => 1,3,5,6-tetrahydroxyxanthone + NADP+ + H2O
   enzyme: xanthone-6-hydroxylase, gene not recorded; activated by tetcyclacis (allosteric); inhibited by plumbagin, carbon monoxide
   follows step 3

Pathway name: tetrahydroxyxanthone biosynthesis (from 3-hydroxybenzoate)

Identifier: PWY-5002
Pathway class: Xanthone Biosynthesis
Part of: superpathway of tetrahydroxyxanthone biosynthesis
Expected taxonomic range: Tracheophyta
Expected taxonomic range: Tracheophyta
References: PMID 11216850, 11882941, 10397461, 12391565, 15179447, 11190384, 10731018, 9459298, 12846828

Summary:
General Background

Xanthones are yellow pigments of phenolic origin restricted in occurrence to only a few families of higher plants and some fungi and lichens. The majority of xanthones is rarely glucosylated and has been found in basically two families of higher plants, the Clusiaceae (syn. Guttiferae) and Gentianaceae [Hostettmann89] [Bennett89]. However, xanthones also appear sporadically throughout the remainder of the plant kingdom. Xanthone-C-glucosides such as mangiferin are the exception with a much wider distribution among plants and also arising in ferns and fungi [Hostettmann89].

Xanthones can be classified based on their oxygenation, prenylation and glucosylation pattern. The majority of xanthones isolated so far are of the tetraoxygenated-type which have been intensively studied in plants of the Guttiferae and Gentianaceae but are reported from 12 other plant families as well [PMID 11190384]. The restricted biosynthesis of xanthones and their plant-specific substitution pattern has been employed as a useful marker for systematic purposes, i.e. comparing the phyletic order of genera within the Guttiferae [Da73] and chemotaxonomic differentiation between plant families [Sultanbawa80].

Xanthones posses a number of remarkable pharmacological traits and bioactivities (summarized in [PMID 11190384]) and have been used as, e.g. cardiovascular protective agents [PMID 15179447] and antitumor promotors [PMID 10397461]. Tetrahydroxylated xanthones can be induced by phytopathogens [PMID 12391565] and accumulate in calli and cell suspension upon treatment with plant hormones and supplements, such as naphtaleneacetic acid (NAA) in combination with kinetin [Dias00].

About This Pathway

The biosynthesis of plant xanthones originates mainly from a mixed shikimate-acetate pathway, however xanthones entirely derived from acetate have also been reported in lower plants [PMID 11190384] [Hostettmann89]. The main steps in the xanthone biosynthesis involve the condensation of shikimate and acetate moieties which constitute a benzophenone intermediate followed by a regioselective, oxidative mediated intra-molecular coupling to form the xanthone ring [Peters98].

The shikimate derivatives used as entry compounds for the tetrahydroxyxanthone biosynthesis differ in relation to the investigated plants ( Hypericum androsaemum vs Centaurium erythraea) [PMID 11216850] [PMID 11882941]. These plants belong to different families that seem to have developed biosynthetic variants of the tetrahydroxyxanthone synthesis which involves enzymes of diverse regioselectivity and substrate preference and leads to varying intermediates [Peters98] [PMID 9459298].

The biosynthesis of tetrahydroxyxanthone via 3-hydroxybenzoate (this pathway) in Centaurium erythraea is obtained by the stepwise condensation of 3 malonyl-CoA and 3-hydroxybenzoyl-CoA to form an intermediate tetrahydroxybenzophenone. The crucial step in this biosynthesis is the cyclization of the benzophenone to form a xanthone, catalyzed by xanthon synthases. In Centaurium erythraea the xanthone synthase converts the tetrahydroxybenzophenone intermediate regioselective to 1,3,5-trihydroxyxanthone. Therefore all xanthones and their derivatives in Centaurium erythraea are 5-oxygenated in contrast to the constituents in the Hypericum androsaemum pathway ( tetrahydroxyxanthone biosynthesis (from benzoate)) which all carry a 7-hydroxy group [Peters98].

The last step in the biosynthesis of the tetrahydroxyxanthones is the introduction of a hydroxyl group to the C-ring of the xanthone skeleton. This reaction is carried out by the plant-specific Cytochrome P450-dependend monooxygenase, xanthone-6-hydroxylase, to form 1,3,5,6-tetrahydroxyxanthone [PMID 10731018]. Cell cultures of Centaurium erythraea furthermore accumulate 3,5,6,7,8-pentamethoxy-1-O-primeverosyl-xanthone [Beerhues94] as the main xanthone which implies two additional hydroxylation steps of the corresponding tetrahydroxyxanthone not yet described in the literature.

Another representative of the Gentianaceae, chirayta (Swertia chirata), again hydroxylates 1,3,5-trihydroxyxanthone in the 8-position of the C-ring resulting in the major xanthone of this species 1,3,5,8-tetrahydroxyxanthone [PMID 12846828]. However, the enzyme and corresponding reaction involved remains to be characterized.
